COG Golgi transport complex
Organism: Saccharomyces cerevisiae S288C
Complex Portal accession: CPX-1840
Also called: COG complex; Conserved oligomeric Golgi complex; Golgi transport complex

Peripheral membrane oligomeric protein complex which acts as a retrograde vesicle tethering factor in intra-Golgi protein trafficking, bringing cargo vesicles in close proximity to their target compartment. May play a role in protein glycosylation by directly or indirectly effecting transport, retention, or retrieval to appropriate cisternae of resident Golgi glycosylation enzymes.

Properties: M.W. = approx. 800 kDa. Composed of eight subunits that are located in two lobes; Lobe A contains COG1-4, and Lobe B is composed of COG5-8 with COG1 acting as a bridging subunit between the two COG lobes.

Gene Ontology: Golgi transport complex (GO:0017119); retrograde transport, vesicle recycling within Golgi (GO:0000301); extrinsic component of Golgi membrane (GO:0090498)

Components:
- COG3 (Conserved oligomeric Golgi complex subunit 3, UniProt P40094)
- COG1 (Conserved oligomeric Golgi complex subunit 1, UniProt P53079)
- COG7 (Conserved oligomeric Golgi complex subunit 7, UniProt P53195)
- COG2 (Conserved oligomeric Golgi complex subunit 2, UniProt P53271)
- COG5 (Conserved oligomeric Golgi complex subunit 5, UniProt P53951)
- COG6 (Conserved oligomeric Golgi complex subunit 6, UniProt P53959)
- COG8 (Conserved oligomeric Golgi complex subunit 8, UniProt Q04632)
- COG4 (Conserved oligomeric Golgi complex subunit 4, UniProt Q06096)

Evidence: physical interaction evidence used in manual assertion (ECO:0000353); intact:EBI-2626463
References: PMID 16406524